Pathway figure: The compartmentalization and interplay between the extracellular and intracellular pathways for (acyl-)CoA degradation and intracellular CoA synthesis
Paper: Regulation of coenzyme A levels by degradation: the ‘Ins and Outs’. Philippe Naquet, et al. Prog Lipid Res. ;78:101028-101028. PMC7234920, F2
Possible Homo sapiens genes, matched automatically to the figure's text: SLC25A42, SLC25A16, SLC25A17, VNN2, VNN1, PANK1, PANK2, PPCS, PANK4, PPCDC, PANK3, PPAN, LAP, COASY, NUDT7, NUDT19, NUDT8, ACOT8, BPNT1
Possible Mus musculus genes, matched automatically to the figure's text: Slc25a42, Slc25a16, Slc25a17, ap, Vnn3, Vnn1, Pank1, Pank2, Ppcs, Pank4, Ppcdc, Pank3, Ppan, Coasy, cy, Nudt7, Nudt19, Nudt8, Acot3, Acot8, Bpnt1

Caption: CoA released in the bloodstream from digested food, cell damage or exocytosis (globally referred to as ‘Recycled cellular content’) is degraded to PanSH by the combined activity of promiscuous phosphatases and pyrophosphatases. PanSH is then specifically hydrolyzed to Pan and cysteamine by the action of the VNN enzymes (VNN1 and 3 in mice and VNN1–3 in humans). Pan is taken up in each cell from the bloodstream through SMVT and used to synthesize CoA. Mouse PANK2 resides in the cytosol, while human PANK2 resides in the mitochondrial intermembrane space. In spite of the different subcellular localization of the PANK1–3 isoforms, Pan is likely released into the cytosol. The localization of COASY, the last enzyme in the CoA biosynthetic pathway, is still debated; thus, the subcellular compartment where CoA is synthesized is presently unclear. Major subcellular pools of CoA and acyl-CoAs exist in the cytosol, mitochondria and peroxisomes. The pools of free CoA in the mitochondria and peroxisomes are in part created by the existence of dedicated transporters that can exchange CoA for another adenine-containing substrate, including 3’,5’-ADP. Unlike human SLC25A42 and SLC25A17, the activity of SLC25A16 has not been reconstituted in vitro and this putative CoA transporter is in parenthesis. Peroxisomes can also directly import a variety of acyl-CoAs through the ABCD1–3 transporters. Intracellular reactions that hydrolyze (acyl-)CoA are currently known to occur in the lysosomes, peroxisomes, and mitochondria. In the lysosomes, CoA can be dephosphorylated to dPCoA, likely by the action of LAP. Long-chain acyl-CoAs could be first hydrolyzed to CoA plus a non-esterified fatty acid by the lysosomal enzyme PPT, followed by dephosphorylation of CoA by LAP. Export of lysosomal dPCoA to the cytosol is expected to require a transporter, but none is currently known. Overall, the presence of CoA metabolites inside the lysosomes could be the result of intracellular scavenging processes, such as autophagy, which can recycle metabolites for a cell-autonomous use or export them in the extracellular milieu by fusion with the plasma membrane. Peroxisomes and mitochondria contain the (acyl-)CoA-degrading enzymes NUDT7, NUDT19 and NUDT8, which hydrolyze CoA and acyl-CoAs to PPanSH or its acylated derivative (acyl-PPanSH), respectively, and 3’,5-ADP. Acyl-PPanSH produced in the peroxisomes could be hydrolyzed to PPanSH by acyl-CoA thioesterases, possibly ACOT3 and ACOT8, and released in the cytosol. Cytosolic PPanSH could directly re-enter the CoA biosynthetic pathway downstream of the regulated step catalyzed by the PANKs; alternatively, PPanSH could be dephosphorylated to PanSH by an intracellular phosphatase. An inactive human PANK isoform, PANK4, has been shown to possess this activity in vitro. With respect to (acyl-)CoA degradation in the mitochondria, it remains to be confirmed whether NUDT8 and COASY co-localize to the matrix, where PPanSH produced by degradation could be recycled to CoA. Furthermore, the ability of mitochondrial ACOTs to hydrolyze acyl-PPanSH to PanSH remains untested. Dotted lines indicate unresolved issues, such as the ability of PPanSH to diffuse across membranes and the enzymatic activities of mitochondrial ACOTs, which have not been experimentally confirmed. Questions marks are used to specify that the actual identity of the proteins involved in a specific reaction or process remains unknown. Abbreviations are as follows: ABCD, ATP-binding cassette subfamily D; ACOT, acyl-CoA thioesterase; AP, alkaline phosphatase; BPNT1, bisphosphate 3’-nucleotidase 1; cyt, cytosol; CoA, coenzyme A; COASY, coenzyme A synthase; dPCoA, dephospho-CoA; ENPP, ectonucleotide pyrophosphatase/phosphodiesterase; IMS, mitochondrial intermembrane space; LAP, lysosomal acid phosphatase; NUDT, nudix (nucleoside diphosphate linked moiety X)-type motif; OMM, mitochondrial outer membrane space; Pan, pantothenate; PANK, pantothenate kinase; PanSH, pantetheine; PPanSH, phosphopantetheine; PPCDC, phosphopantothenoylcysteine decarboxylase; PPCS, phosphopantothenoylcysteine synthetase; PPT, palmitoyl-protein thioesterase; SLC, solute carrier; SMVT, sodium-dependent multivitamin transporter; VNN, vanin.
